MNXR178484: RXN0-6446.c

Reaction: ATP + EG12658-MONOMER = ADP + MONOMER0-4171
Not balanced or not checked.
Compounds:
- ATP (MNXM3; chebi:30616), C10H12N5O13P3, charge -4, SMILES NC1=NC=NC2=C1N=CN2[C@@H]1O[C@H](COP(=O)([O-])OP(=O)([O-])OP(=O)([O-])[O-])[C@@H](O)[C@H]1O
- EG12658-MONOMER (MNXM511694; seedM:cpd29240)
- ADP (MNXM40333; chebi:456216), C10H12N5O10P2, charge -3, SMILES NC1=NC=NC2=C1N=CN2[C@@H]1O[C@H](COP(=O)([O-])OP(=O)([O-])[O-])[C@@H](O)[C@H]1O
- MONOMER0-4171 (MNXM570882; seedM:cpd29385)

The same reaction in each source database:
- ModelSEED rxn28746 (RXN0-6446.c): ATP + EG12658-MONOMER = ADP + MONOMER0-4171
